Possible origin of the TIF-pathway branch in the current Drosophila sex-determination regulatory gene pathway from a time when tra was the master autoregulating sex-determination gene with Sxl under its sex-specific control
Drosophila switch gene Sex-lethal can bypass its switch-gene target transformer to regulate aspects of female behavior. Daniel S. Evans, et al. Proc Natl Acad Sci U S A. 2013 Nov 19;110(47):E4474-E4481. PMC3839706, Fig. 3

Possible origin of the TIF-pathway branch in the current Drosophila sex-determination regulatory gene pathway from a time when tra was the master autoregulating sex-determination gene with Sxl under its sex-specific control. (A) It is proposed that an early step in the switch from tra to Sxl as the positively autoregulating target of the female sex-determination signal was the acquisition by Sxl of a gene target with a female-specific function, with Sxl then becoming a regulatory target of tra. (B) Siera and Cline () suggested that redundancy in positive feedbacks involving tra and Sxl might have led to the present-day regulatory arrangement with tra downstream rather than upstream of Sxl. After the switch from A to B, female-specific targets of Sxl that originally were part of the TSF pathway would stand out as part of a TIF pathway. (C) Redrawing of B that presents the same regulatory relationships in a more conventional way.

Candidate Drosophila melanogaster genes, from OCR of the figure and alias matching: Sxl, tra, fru, dsx, ali
